Reaction: L-cysteine [side 1] = L-cysteine [side 2]
Mass and charge balanced. Transport between compartments.
Compounds:
- L-cysteine (MNXM738068; chebi:35235), C3H7NO2S, charge 0, SMILES [NH3+][C@@H](CS)C(=O)[O-]

The same reaction in each source database:
- BiGG: L-Cysteine [cytosol] = L-Cysteine [extracellular]
- BiGG: L-Cysteine [periplasm] = L-Cysteine [extracellular]
- BiGG: L-Cysteine [chloroplast] = L-Cysteine [cytosol]
- BiGG: L-Cysteine [periplasm] = L-Cysteine [cytosol]
- BiGG: L-Cysteine [model boundary] = L-Cysteine [extracellular]
- BiGG: L-Cysteine [model boundary] = L-Cysteine [cytosol]
- BiGG: L-Cysteine [mitochondrion] = L-Cysteine [cytosol]
- MetaCyc: L-cysteine [outside] => L-cysteine [inside]
- MetaCyc: L-cysteine [inside] => L-cysteine [outside]
- Rhea: L-cysteine(in) = L-cysteine(out)
- SABIO-RK: L-Cysteine [inside] <=> L-Cysteine [outside]
- ModelSEED: L-Cysteine [inside] = L-Cysteine [outside]
- ModelSEED: L-Cysteine [outside] = L-Cysteine [inside]
- VMH: L-cysteine [extracellular] => L-cysteine [periplasm]
- VMH: L-cysteine [extracellular] => L-cysteine [cytosol]
- VMH: L-cysteine [lysosome] => L-cysteine [cytosol]
- VMH: L-cysteine [cytosol] => L-cysteine [mitochondrion]

Names: L-cysteine transport via diffusion (extracellular to cytosol); L-cysteine transport via diffusion (extracellular to periplasm); Cysteine transport, chloroplast; L-cysteine export via facilitated transport; L-Cysteine exchange; Sink cys L; Transport reaction; L-cysteine import; L-cysteine export; CYStex; EX_cys_L_e; L-cysteine transport via diffusion; RXN0-1924.ce; RXN0-1924.cp; cysteine transport; TR_met721_c_v; cysteine transport, chloroplast; R_CYSth

Source identifiers: BiGG CYStec, BiGG CYStex, BiGG CYSth, BiGG CYStpp, BiGG EX_cys__L_e, BiGG SK_cys__L_c, BiGG r1437, MetaCyc RXN-23966, MetaCyc RXN0-1924, Rhea 29655, SABIO-RK 13465, ModelSEED rxn08284, ModelSEED rxn08286, ModelSEED rxn10998, ModelSEED rxn32728, ModelSEED rxn34361, VMH CYS_Ltex, VMH CYStec, VMH r1063, VMH r1437
MetaNetX MNXR97029
